Pathway figure: Insulin/IGF-1/PI3K/Akt/GSK3B/tau signaling
Paper: The Role of Insulin/IGF-1/PI3K/Akt/GSK3β Signaling in Parkinson's Disease Dementia. Liying Yang, et al. Front Neurosci. 2018;12:73. PMC5826217, F1
Possible Homo sapiens genes, matched automatically to the figure's text: IGF1, IGF1R, IRS1, IRS2, GSK3B
Possible Mus musculus genes, matched automatically to the figure's text: Irs1, Irs2, Gsk3b

Caption: Schematic drawing of insulin/IGF-1/PI3K/Akt/GSK3β/tau signaling. The normal insulin signaling pathway Insulin and IGF-1 are internalized neurons via respectively binding to IR and IGF-1 R. After phosphorylation of IR and IGF-1 R, IRS is phosphorylated to initiate the down-stream substrate, PI3K. Subsequently, Akt is activated in response to PI3K signaling via phosphorylated by PDK. The activated Akt phosphorylates GSK31β at Ser 9, leading to GSK31β inhibited. The abnormal insulin signaling pathway Insulin and IGF-1 can not trigger the down-stream signaling in PD and AD, resulting from the reduced phosphorylation of IR and IGF-1 R and from the increased hyper-phosphorylation of IRS-1 and IRS-2. The inhibition of Akt activates GSK3β through reducing GSK3β phosphorylation at serine 9. Subsequently, activated GSK3β stimulates aberrant tau phosphorylation, and neuronal death.
